Mustard Gas
Cavia porcellus, Comparative Toxicogenomics Database, MeSH D009151

Mustard Gas results in increased expression of protein:
- NOS2, PTGS2 (PMID 11305779)
- MMP9 (PMID 10330031)
- MPO (PMID 9260866)

Mustard Gas results in increased activity of protein:
- MMP2, MMP9 (PMID 15778244)

Mustard Gas results in decreased activity of protein:
- MME (PMID 7501459)

Interactions in context:
- Betamethasone inhibits the reaction [Mustard Gas results in decreased activity of MME protein] (PMID 7501459)
- Doxycycline inhibits the reaction [Mustard Gas results in increased activity of MMP2 protein] (PMID 15778244)
- Doxycycline inhibits the reaction [Mustard Gas results in increased activity of MMP9 protein] (PMID 15778244)
- Iodine inhibits the reaction [Mustard Gas results in increased expression of NOS2 protein] (PMID 11305779)
- Iodine affects the reaction [Mustard Gas results in increased expression of PTGS2 protein] (PMID 11305779)
